Swimming behavior enabled by adgrg1 Drer
Organism: Danio rerio
Type: Gene Ontology causal activity model

Activities:
1. activity of adgrg1 [mutant phenotype: PMID 37175447]
   is causally upstream of or within swimming behavior [mutant phenotype: PMID 37175447]

Gene products: adgrg1